D-lactate dehydrogenase (quinone)
Rhea reaction RHEA:51468

Enzyme classification: EC 1.1.5.12, D-lactate dehydrogenase (quinone)
Equation: (R)-lactate + a quinone = a quinol + pyruvate
Left side:
- (R)-lactate: CHEBI:16004; formula C3H5O3, charge -1; SMILES C[C@@H](O)C(=O)[O-]
- a quinone [1,4-benzoquinones]: CHEBI:132124; formula C6O2R4, charge 0; SMILES [1*]C1=C([2*])C(=O)C([3*])=C([4*])C1=O
Right side:
- a quinol [hydroquinones]: CHEBI:24646; formula C6H2O2R4, charge 0; SMILES [1*]c1c([2*])c(O)c([3*])c([4*])c1O
- pyruvate: CHEBI:15361; formula C3H3O3, charge -1; SMILES CC(=O)C(=O)[O-]
Reaction SMILES (left to right): C[C@@H](O)C(=O)[O-].[1*]C1=C([2*])C(=O)C([3*])=C([4*])C1=O>>[1*]C1=C(O)C([4*])=C([3*])C(O)=C1[2*].CC(=O)C(=O)[O-]
Status: approved, chemically balanced.
Gene Ontology function: GO:0102029 D-lactate dehydrogenase (quinone) activity
Cross-references: KEGG R11591
Specific form of: a (2R)-2-hydroxycarboxylate + a quinone = a 2-oxocarboxylate + a quinol (RHEA:11272); (R)-lactate + A = pyruvate + AH2 (RHEA:15089)
General form of 1 reaction(s):
- ubiquinone-8 + (R)-lactate = ubiquinol-8 + pyruvate (RHEA:29079)

Enzymes curated in Swiss-Prot (3 proteins, 3 organisms):
- Corynebacterium glutamicum (strain ATCC 13032 / DSM 20300 / JCM 1318 / BCRC 11384 / CCUG 27702 / LMG 3730 / NBRC 12168 / NCIMB 10025 / NRRL B-2784 / 534): dld, Quinone-dependent D-lactate dehydrogenase (Q8NRY8; experimental; PMID:21159175)
- Escherichia coli (strain K12): dld, Quinone-dependent D-lactate dehydrogenase (P06149; experimental; PMID:3013300, PMID:7578233)
- Haemophilus influenzae (strain ATCC 51907 / DSM 11121 / KW20 / Rd): dld, Quinone-dependent D-lactate dehydrogenase (P45295; by sequence model)

Literature: PMID:10944213, PMID:3013300, PMID:4575624, PMID:2185834
